4-hydroxy-2(1H)-quinolone biosynthesis

5 reactions in ModelSEED biochemistry, ordered through shared intermediates.

1. Chorismate pyruvate-lyase (amino-accepting) (rxn00727): L-Glutamine + Chorismate => Pyruvate + L-Glutamate + H+ + Anthranilate. EC 4.1.3.27
2. Anthranilate:CoA ligase (AMP-forming) (rxn00723): ATP + CoA + Anthranilate <=> PPi + AMP + Anthranilyl-CoA. EC 6.2.1.32; dG'0 -2.8 +/- 0.4 kcal/mol (eQuilibrator)
3. unnamed reaction (rxn48045): Anthranilyl-CoA + L-Cysteine-Desulfurases <=> CoA + anthraniloyl-PqsD
4. unnamed reaction (rxn45786): H+ + Malonyl-CoA + anthraniloyl-PqsD <=> CO2 + L-Cysteine-Desulfurases + (2-aminobenzoyl)acetyl-CoA
5. unnamed reaction (rxn42145): (2-aminobenzoyl)acetyl-CoA => CoA + H+ + 4-Hydroxy-2-quinolone

Classes: Secondary Metabolite Biosynthesis

Contained in: superpathway of quinolone and alkylquinolone biosynthesis